Pathway figure: The Immunologic Revolution: Photoimmunology
Paper: The Immunologic Revolution: Photoimmunology. Stephen E. Ullrich, et al. J Invest Dermatol. 2012 Mar;132(3 0 2):896-905. PMC3279601, F1
Text mining of the figure suggests these Homo sapiens genes: CD207, DDC, CXCR4, CD1D, IL33

Caption: A number of early/immediate immune modulating events (middle panel) occur in the skin following exposure to UV including: (A) isomerization of trans-urocanic acid (UCA) to the immune suppressive cis-UCA isoform (; ), (B) production of the biologically active lipid mediator, PAF (; ) which contributes to skin cancer development () by suppressing both adaptive immunity () and DNA repair (), and (C) recruitment of immune modulating mast cells into the dermis peaking at 6h post UV (). These early events precipitate a number of later photoimmunological events (bottom panel) including: (D) The production of immune modulating IL-33 in keratinocytes and dermal fibroblasts (), (E) the migration of epidermal Langerhan’s Cells (), dermal dendritic cells (dDC) () and (F) CXCR4+ dermal mast cells to the local draining lymph nodes (DLN) () (G) Activation of complement components in the skin (including those associated with the alternative pathway; Factor B and Properdin () also contributes to UV-induced immune suppression (; ).
